Reaction: UDP (MNXM1102128) + beta-D-galactofuranosyl-(1->4)-alpha-L-rhamnosyl-(1->3)-N-acetyl-alpha-D-glucosaminyl-diphospho-trans-octa-cis-decaprenol (MNXM1106199) + H(+) (MNXM1) = UDP-alpha-D-galactofuranose (MNXM1102185) + alpha-L-rhamnosyl-(1->3)-N-acetyl-alpha-D-glucosaminyl-diphospho-trans,octa-cis-decaprenol (MNXM1364557)
Mass and charge balanced.
Compounds:
- UDP (MNXM1102128; chebi:58223), C9H11N2O12P2, charge -3, SMILES O=C1C=CN([C@@H]2O[C@H](COP(=O)([O-])OP(=O)([O-])[O-])[C@@H](O)[C@H]2O)C(=O)N1
- beta-D-galactofuranosyl-(1->4)-alpha-L-rhamnosyl-(1->3)-N-acetyl-alpha-D-glucosaminyl-diphospho-trans-octa-cis-decaprenol (MNXM1106199; chebi:67211), C70H115NO21P2, charge -2, SMILES CC(=O)N[C@H]1[C@@H](OP(=O)([O-])OP(=O)([O-])OC/C=C(/C)CC/C=C(/C)CC/C=C(/C)CC/C=C(/C)CC/C=C(/C)CC/C=C(/C)CC/C=C(/C)CC/C=C(/C)CC/C=C(\C)CCC=C(C)C)O[C@H](CO)[C@@H](O)[C@@H]1O[C@@H]1O[C@@H](C)[C@H](O[C@@H]2O[C@@H]([C@H](O)CO)[C@H](O)[C@H]2O)[C@@H](O)[C@H]1O
- H(+) (MNXM1; mnx:PROTON), H, charge 1, SMILES [H+]
- UDP-alpha-D-galactofuranose (MNXM1102185; chebi:66915), C15H22N2O17P2, charge -2, SMILES O=C1C=CN([C@@H]2O[C@H](COP(=O)([O-])OP(=O)([O-])O[C@H]3O[C@@H]([C@H](O)CO)[C@H](O)[C@H]3O)[C@@H](O)[C@H]2O)C(=O)N1
- alpha-L-rhamnosyl-(1->3)-N-acetyl-alpha-D-glucosaminyl-diphospho-trans,octa-cis-decaprenol (MNXM1364557; chebi:67209), C64H105NO16P2, charge -2, SMILES CC(=O)N[C@H]1[C@@H](OP(=O)([O-])OP(=O)([O-])OC/C=C(/C)CC/C=C(/C)CC/C=C(/C)CC/C=C(/C)CC/C=C(/C)CC/C=C(/C)CC/C=C(/C)CC/C=C(/C)CC/C=C(\C)CCC=C(C)C)O[C@H](CO)[C@@H](O)[C@@H]1O[C@@H]1O[C@@H](C)[C@H](O)[C@@H](O)[C@H]1O

The same reaction in each source database:
- MetaCyc: alpha-L-rhamnopyranosyl-(1->3)-N-acetyl-alpha-D-glucosaminyl-diphospho-trans,octacis-decaprenol + UDP-alpha-D-galactofuranose => H+ + beta-D-galactofuranosyl-(1->4)-alpha-L-rhamnopyranosyl-(1->3)-N-acetyl-alpha-D-glucosaminyl-diphospho-trans,octacis-decaprenol + UDP
- Rhea: alpha-L-rhamnosyl-(1->3)-N-acetyl-alpha-D-glucosaminyl-diphospho-trans,octa-cis-decaprenol + UDP-alpha-D-galactofuranose = beta-D-galactofuranosyl-(1->4)-alpha-L-rhamnosyl-(1->3)-N-acetyl-alpha-D-glucosaminyl-diphospho-trans-octa-cis-decaprenol + UDP + H(+)
- ModelSEED: UDP-D-galacto-1,4-furanose + Rha-GlcNAc-P-P-C50 = UDP + beta-D-Galf-Rha-GlcNAc-P-P-C50

Names: rhamnopyranosyl-N-acetylglucosaminyl-diphospho-decaprenol beta-1,3/1,4-galactofuranosyltransferase; RXN-11072.c
EC numbers: 2.4.1; 2.4.1.-
Source identifiers: MetaCyc RXN-11072, Rhea 34383, ModelSEED rxn21373
MetaNetX MNXR191459
